Glycine biosynthesis in Francisella tularensis subsp. holarctica (strain OSU18)

Class: Amino-acid biosynthesis

Sub-pathway: glycine from L-serine
Step 1 of 1: Serine hydroxymethyltransferase, gene glyA (FTH_0705), UniProt Q0BMN1, EC 2.1.2.1
  (6R)-5,10-methylene-5,6,7,8-tetrahydrofolate + glycine + H2O = (6S)-5,6,7,8-tetrahydrofolate + L-serine [RHEA:15481]
  Cofactors: pyridoxal 5'-phosphate
  Location: Cytoplasm
  Evidence for the pathway: by sequence model
